KSR2-14–3-3ζ complex serves as a biomarker and potential therapeutic target in sorafenib-resistant hepatocellular carcinoma
KSR2-14–3-3ζ complex serves as a biomarker and potential therapeutic target in sorafenib-resistant hepatocellular carcinoma. Chao Gao, et al. Biomark Res. 2022;10:25. PMC9036720, F8

Schematic illustrating the mechanism by which KSR2 in regulates liver cancer growth and progression. In this proposed model, KSR2 can interact with 14–3-3ζ and form a complex, activating the Ras–Raf–MEK–ERK signaling pathway and thereby leading to the proliferation and growth of HCC cells

Automatic matches of the figure's words to Mus musculus gene names (unchecked): ras, Ksr2, Braf
